EC 3.6.4.13: RNA helicase (BRENDA) (part 4 of 13)
Reaction: a nucleoside triphosphate + H2O = a nucleoside diphosphate + phosphate

Metals and ions:
- no or poor effect by Mn2+, Zn2+, Co2+, Ca2+, and Ni2+; Hepacivirus C [Kyono 2003]
- the ATPase activity requires a divalent cation cofactor to function but is not sensitive to high ionic strength; Dengue virus [Wang 2009a]
- Co2+ (activity 3-5-fold lower when magnesium ions are replaced by); Hepacivirus C [Mukovnya 2008]
- KCl (slight stimulation at 0.05-0.1 M, inhibition at 0.2 M); Homo sapiens [Lee 1992]
- Mg2+; Dengue virus type 2, Hepacivirus C [Yon 2005, Beran 2008]
- Mg2+ (activates); Brugia malayi, Classical swine fever virus, Escherichia coli, Bacillus subtilis, West Nile virus [Singh 2009, Wen 2009, Worrall 2008, Theissen 2008, Feito 2008]
- Mg2+ (activates, binding complexes, overview); Dengue virus [Luo 2008]
- Mg2+ (activates, preferred metal ion); Dengue virus [Wang 2009a]
- Mg2+ (activity depends on divalent cations, assay concentration 1.5 mM, rate of ATP hydrolysis 10 times enhanced with Mg2+ as divalent cation cofactor, rate of ATP hydrolysis increases slightly when the NaCl concentration is elevated in the range of 10 mM and 200 mM); Dengue virus [Wang 2009a]
- Mg2+ (can be substituted by a Mn2+ ion for the enzymatic reaction); Dengue virus [Lescar 2008]
- Mg2+ (contains Mg2+); Thermochaetoides thermophila [Tauchert 2016]
- Mg2+ (divalent cation required, Ca2+ or Mn2+ do not substitute for Mg2+); Homo sapiens [Lee 1992]
- Mg2+ (maximal NTPase activity achieved in the presence of 1.5-2 mM MgCl2); Hepacivirus C [Mukovnya 2008]
- Mg2+ (metal-dependent NTPase activity, mechanism involves a bound sulfate ion); Dengue virus [Xu 2005]
- Mg2+ (no ATPase activity of the wild-type in the absence of); Japanese encephalitis virus [Yamashita 2008]
- Mg2+ (preferred metal ion, ATPase activity); Hepacivirus C [Kyono 2003]
- Mg2+ (requird); Staphylococcus aureus [Chen 2018]
- Mg2+ (required); Homo sapiens, Saccharomyces cerevisiae, Neurospora crassa, Dengue virus, Yellow fever virus, Hepacivirus C, Japanese encephalitis virus, Murray Valley encephalitis virus, Kunjin virus, Triticum aestivum, Escherichia coli, Drosophila melanogaster, Mus musculus, Thermochaetoides thermophila, Staphylococcus aureus, Pseudomonas aeruginosa, Arabidopsis thaliana, Danio rerio [Xing 2014, Hug 2014, Leitao 2015, Guo 2015, Fiorini 2015, Erkizan 2015, Zhang 2014, Felisberto-Rodrigues 2019, Xie 2018, Moore 2017, Giraud 2018, Absmeier 2016, Absmeier 2017, Tauchert 2017, Conrad 2016, Leone 2017, Cusumano 2019, Kim 2016, Intile 2015, Hashemi 2019, Iwatani-Yoshihara 2017, Aryanpur 2019, De 2015, Gowravaram 2018, Bobik 2017]
- Mg2+ (required); further papers [Bennett 2018, Liu 2016, Szappanos 2018, Giraud 2015, Xu 2017]
- Mg2+ (required for ATPase activity); Brome mosaic virus [Wang 2005]
- Mg2+ (requirement for divalent ions for ATP hydrolysis is specific for Mg2+ and is not supported by Mn2+ and Ca2+. Half-maximum activity is achieved with concentrations of Mg2+ of 0.120 mM); Homo sapiens [Flores-Rozas 1993]
- Mg2+ (the helicase activity requires divalent ions. Mn2+ is preferred over Mg2+); Classical swine fever virus [Wen 2009]
- Mn2+ (activates); Dengue virus [Wang 2009a]
- Mn2+ (activity 3-5-fold lower when magnesium ions are replaced by); Hepacivirus C [Mukovnya 2008]
- Mn2+ (activity depends on divalent cations, assay concentration 1.5 mM, rate of ATP hydrolysis more than 100 times over basal levels with Mn2+ as divalent cation cofactor); Dengue virus [Wang 2009a]
- Mn2+ (can substitute for a Mg2+ ion in the enzymatic reaction); Dengue virus [Lescar 2008]
- Mn2+ (can substitute partially for Mg2+, ATPase activity); Hepacivirus C [Kyono 2003]
- Mn2+ (the helicase activity requires divalent ions. Mn2+ is preferred over Mg2+); Classical swine fever virus [Wen 2009]
- NaCl (slightly activating ATPase activity at 10-200 mM, and RTPase at 15-50 mM); Dengue virus [Wang 2009a]
- NaCl (stimulates at 300-500 mM); Vaccinia virus [Shuman S. 1993]
- Ni2+ (activity 3-5-fold lower when magnesium ions are replaced by); Hepacivirus C [Mukovnya 2008]
- sulfate (bound, required for the metal-dependent NTPase reaction mechanism); Dengue virus [Xu 2005]
- Zn2+ (activity 3-5-fold lower when magnesium ions are replaced by); Hepacivirus C [Mukovnya 2008]

Activators (+):
- Brr2 can be autoinhibited via a large N-terminal region folding back onto its helicase core and autoactivated by a catalytically inactive C-terminal helicase cassette; Homo sapiens, Thermochaetoides thermophila [Absmeier 2017]
- NS3 requires the hydrophilic domain of NS2B for activation; Dengue virus type 2 [Yon 2005]
- a 20-bp duplex RNA is ineffective in stimulating the (d)ATPase activity of Mtr4p; Saccharomyces cerevisiae [Bernstein 2008]
- low salt conditions enhance unwinding by monomeric NS3; Hepacivirus C [Serebrov 2009]
- no stimulation by poly(G) of ATPase activity; Human coronavirus 229E [Ivanov 2004]
- the NS3 protease domain enhances the helicase activity of NS3 but has no effect on its NTPase activity. For the truncated NS3 helicase domain both NTPase and helicase activities are up-regulated by NS5B, for the full-length NS3, the NTPase activity, but not the helicase activity, is stimulated by NS5B, specific interaction between NS3 and NS5B; Classical swine fever virus [Wen 2009]
- Deoxyribonucleotides (ATPase activity of the bacterially expressed BmL3-helicase is triggered by both the ssRNA and the dsRNA and, to a much lesser extent, by the ssDNA and dsDNA); Brugia malayi [Singh 2009]
- Double-stranded DNA (weak stimulation); Brugia malayi [Singh 2009]
- Double-stranded RNA (ATPase activity of the recombinant BmL3-helicase is strongly stimulated by dsRNA); Brugia malayi [Singh 2009]
- MLN51 (stimulates the RNA-helicase activity of eIF4AIII); Homo sapiens [Noble 2007]
- nonstructural protein 4A (NS4A binds to the NS3 protease domain and serves as an obligate cofactor for NS3 serine protease activity, thus NS4A enhances the ability of the C-terminal helicase to bind RNA in presence of ATP acting as a cofactor for helicase activity, 100fold lower Km of NS3 with RNA in presence of NS4A. NS4A mutants that are defective in ATP-coupled RNA binding sre lethal in vivo); Hepacivirus C [Beran 2009]
- nonstructural protein 4A (i.e. NS4A, enhances the coupling between RNA binding and ATPase activity of nonstructural protein 3 (NS3), does not influence the kinetic parameters for RNA unwinding by NS3); Hepacivirus C [Beran 2009]
- nonstructural protein 4A (i.e. NS4A, stimulates serine protease activity of NS3 protein, helicase domain enhances serine protease activity and vice versa); Hepacivirus C [Beran 2008]
- nonstructural protein 5 (interaction with NS5, the viral RNA-dependent RNA polymerase, stimulates NS3 NTPAse and RTPase activities as well as thr RNA helicase activity); Dengue virus type 2 [Yon 2005]
- poly(C) (stimulates ATPase and dATPase activity); Homo sapiens [Flores-Rozas 1993]
- poly(C) (strong stimulation of ATPase activity); Human coronavirus 229E [Ivanov 2004]
- poly(dA) (strong stimulation of ATPase activity); Human coronavirus 229E [Ivanov 2004]
- Poly(dT) (strong stimulation of ATPase activity); Human coronavirus 229E [Ivanov 2004]
- Poly(rU) (stimulates the ATPase activity of NS3); Dengue virus [Wang 2009a]
- Poly(U) (strong stimulation of ATPase activity); Human coronavirus 229E [Ivanov 2004]
- polyU (stimulatory effect of polyU on ATP hydrolysis is significantly attenuated when NaCl concentration is 50 mM or higher, functional binding of polyU mainly through electrostatic interaction, binding triggers a conformational rearrangement that activates the catalytic core of the enzyme for ATP hydrolysis); Dengue virus [Wang 2009a]
- Prp8 protein (the Jab1 domain of the Prp8 protein can inhibit Brr2 by intermittently inserting a C-terminal tail in the enzyme's RNA-binding tunnel or activate the helicase after removal of this tail. Binding of the Prp8 Jab1 C-terminal tail at the Brr2 RNA binding tunnel is evolutionarily conserved, Brr2-Jab1 binding structure and analysis, overview); Homo sapiens [Absmeier 2017]
- Prp8 protein (the Jab1 domain of the Prp8 proten can inhibit Brr2 by intermittently inserting a C-terminal tail in the enzyme's RNA-binding tunnel or activate the helicase after removal of this tail. Binding of the Prp8 Jab1 C-terminal tail at the Brr2 RNAbinding tunnel is evolutionarily conserved, Brr2-Jab1 binding structure and analysis, overview); Thermochaetoides thermophila [Absmeier 2017]
- ribonucleotides (ATPase activity of the bacterially expressed BmL3-helicase is triggered by both the ssRNA and the dsRNA and, to a much lesser extent, by the ssDNA and dsDNA, recombinant BmL3-helicase is strongly stimulated by dsRNA); Brugia malayi [Singh 2009]
- RNA (Aquarius hydrolyzes ATP, and this activity is highly stimulated in the presence of a 22-nt RNA with a random sequence. Aquarius does not bind a blunt-ended RNA duplex, and correspondingly the latter does not stimulate Aquarius's ATPase activity); Homo sapiens [De 2015]
- RNA (RNA-stimulated enzyme); Dengue virus type 2 [Yon 2005]
- RNA (the ATPase activity is stimulated by the presence of RNA and single-stranded DNA molecules); West Nile virus [Feito 2008]
- RNase E (is required for ATPase and RNA unwinding activities of the enzyme, forms a complex with the enzyme, interaction analysis, overview. Avid, enthalpy-favored interaction between the helicase and RNase E 696-762 with an equilibrium binding constant Kaof at least 1 x 108 M-1 determined by isothermal titration calorimetry. Protein-protein and RNA-binding surfaces both communicate allosterically with the ATPase catalytic center); Escherichia coli [Worrall 2008]
- rRNA (activates the ATPase activity of DbpA by promoting a conformational change after ATP binding that is associated with hydrolysis); Escherichia coli [Henn 2008]
- single-stranded DNA (on single-stranded RNA binding, the NS3 enzyme switches to a catalytic competent state imparted by an inward movement of the P-loop, interdomain closure and a change in the divalent metal coordination shell, providing a structural basis for RNA-stimulated ATP hydrolysis); Dengue virus [Luo 2008]
- single-stranded DNA (the ATPase activity is stimulated by the presence of RNA and single-stranded DNA molecules); West Nile virus [Feito 2008]
- single-stranded DNA (weak stimulation); Brugia malayi [Singh 2009]
- Single-stranded RNA (RNA helicase catalyzes the unwinding of duplex RNA and RNA*DNA hybrids provided that single-stranded RNA is available for the helicase to bind); Homo sapiens [Flores-Rozas 1993]
- Single-stranded RNA (stimulates); Saccharomyces cerevisiae, Brugia malayi [Bernstein 2008, Singh 2009]
- single-strandede DNA (stimulates); Vaccinia virus [Shuman S. 1993]
- ssRNA (DHX8 ATPase activity is stimulated by RNA); Homo sapiens [Felisberto-Rodrigues 2019]
- TIP5 (DHX9 associates with TIP5 independently of RNA. DHX9 requires the association of TIP5 with mature pRNA to bind to rRNA genes. DHX9 binds to rRNA genes only upon ESC differentiation and its activity guides TIP5 to rRNA genes and establishes heterochromatin); Mus musculus [Leone 2017]
- tRNA (stimulates); Saccharomyces cerevisiae [Bernstein 2008]
- Upf2 (interaction analysis. The two proteins Upf1 and Upf2 form a complex while unwinding RNA. The binding of Upf2 to CH domain activates Upf1-CH-HD unwinding and translocation); Homo sapiens [Fiorini 2015]

Inhibitors (-):
- Brr2 can be autoinhibited via a large N-terminal region folding back onto its helicase core and autoactivated by a catalytically inactive C-terminal helicase cassette; Homo sapiens [Absmeier 2017]
- Brr2 can be autoinhibited via a large N-terminal region folding back onto its helicase core and autoactivated by a catalytically inactive C-terminal helicase cassette. Effects of NTR truncations on Chaetomium thermophilum Brr2NC variants. Binding of N-terminal Brr2NC truncations to U4/U6 di-snRNA monitored by electrophoretic mobility shift assays and time courses of U4/U6 unwinding by Brr2NC variants, overview; Thermochaetoides thermophila [Absmeier 2017]
- Comparison of the ATPase activities of UPF1_1 and UPF1_2 shows that a longer regulatory loop does not inhibit the catalytic activity of the helicase. In fact, UPF1_1 shows a marginally higher ATPase activity than UPF1_2. ATP-dependent helicase assays with UPF11 and UPF12 also show that the unwinding activity of UPF1 is not inhibited by a longer regulatory loop; Homo sapiens [Gowravaram 2018]
- domain 2 of wild-type NS3 protein and domain 2 devoid of the loop structure used for inhibition studies on functions of protein kinase C (PKC), inhibitory potential towards the majority of protein kinase C isoforms shown; Hepacivirus C [Hartjen 2009]
- enzyme ChlR1 fails to unwind the triplex substrate in the absence of ATP or in the presence of ADP or ATPgammaS; Homo sapiens [Guo 2015]
- inhibitory potential of sequences of NTPase/helicase motifs VI derived peptides and their deleted derivatives analyzed, NTP-binding and hydrolyzing site not involved; Hepacivirus C [Borowski 2008]
- no or poor inhibition by Mn2+, Zn2+, Co2+, Ca2+, and Ni2+; Hepacivirus C [Kyono 2003]
- selectivity profiling indicated the allosteric inhibitor 6-benzyl-3-[(2R)-2-(3-fluoropyridin-2-yl)-6-methyl-3,4-dihydro-2H-1-benzopyran-7-yl]-4,6-dihydropyrido[4,3-d]pyrimidine-2,7(1H,3H)-dione is more Brr2-selective than the RNA site binder 3-[5-[(Z)-(2-cyclohexyl-5-imino-7-oxo-5H-[1,3,4]thiadiazolo[3,2-a]pyrimidin-6(7H)-ylidene)methyl]furan-2-yl]benzoic acid; Homo sapiens [Iwatani-Yoshihara 2017]
- several extracts of marine organisms exhibit different inhibitory effects on the RNA and DNA helicase activities of HCV NS3; Hepacivirus C [Tani 2010]
- (6Z)-6-[[5-(3-chlorophenyl)furan-2-yl]methylidene]-5-imino-2-propyl-5,6-dihydro-7H-[1,3,4]thiadiazolo[3,2-a]pyrimidin-7-one; Homo sapiens [Iwatani-Yoshihara 2017]
- 2',3'-ddATP (inhibition of NTPase activity of NS3 protein by NTP derivatives); Hepacivirus C [Mukovnya 2008]
- 2',3'-ddGTP (inhibition of NTPase activity of NS3 protein by NTP derivatives); Hepacivirus C [Mukovnya 2008]
- 2',3'-ddTTP (inhibition of NTPase activity of NS3 protein by NTP derivatives); Hepacivirus C [Mukovnya 2008]
- 2',3'-dideoxy-ATP; West Nile virus [Despins 2010]
- 2',3'-dideoxy-GTP; West Nile virus [Despins 2010]
- 2'-dATP (inhibition of NTPase activity of NS3 protein by NTP derivatives); Hepacivirus C [Mukovnya 2008]
- 2'-deoxy-ATP; West Nile virus [Despins 2010]
- 2'-deoxy-GTP; West Nile virus [Despins 2010]
- 2'-deoxy-L-GTP; West Nile virus [Despins 2010]
- 2'-deoxythymidine 5'-phosphoryl-beta,gamma-hypophosphate (i.e. ppopT, dTTP analogue, most efficient inhibitor of NTPase activity among nucleotide derivaties, inhibits the ATP-dependent helicase reaction and also the ATP-independent duplex unwinding, structure of nucleic base and ribose fragment of NTP molecule have a slight effects on inhibitory properties); Hepacivirus C [Mukovnya 2008]
- 2'-dGTP (inhibition of NTPase activity of NS3 protein by NTP derivatives); Hepacivirus C [Mukovnya 2008]
- 2'-dTTP (inhibition of NTPase activity of NS3 protein by NTP derivatives); Hepacivirus C [Mukovnya 2008]
- 2'-fluoro-2'-deoxy-ATP; West Nile virus [Despins 2010]
- 2-amino-ATP; West Nile virus [Despins 2010]
- 2-hydroxy-ATP; West Nile virus [Despins 2010]
- 3'-dATP (inhibition of NTPase activity of NS3 protein by NTP derivatives); Hepacivirus C [Mukovnya 2008]
- 3'-deoxy-ATP; West Nile virus [Despins 2010]
- 3'-dGTP (inhibition of NTPase activity of NS3 protein by NTP derivatives); Hepacivirus C [Mukovnya 2008]
- 3'-dUTP (inhibition of NTPase activity of NS3 protein by NTP derivatives); Hepacivirus C [Mukovnya 2008]
- 3-[5-[(Z)-(2-cyclohexyl-5-imino-7-oxo-5H-[1,3,4]thiadiazolo[3,2-a]pyrimidin-6(7H)-ylidene)methyl]furan-2-yl]benzoic acid (binds an RNA-binding site inside the N-terminal cassette, mechanism of action, enzyme binding structure, overview); Homo sapiens [Iwatani-Yoshihara 2017]
- 3-[5-[(Z)-(5-imino-7-oxo-2-propyl-5H-[1,3,4]thiadiazolo[3,2-a]pyrimidin-6(7H)-ylidene)methyl]furan-2-yl]benzoic acid; Homo sapiens [Iwatani-Yoshihara 2017]
- 4-(3,5-dimethoxyphenyl)-N-(7-fluoro-3-methoxyquinoxalin-2-yl)piperazine-1-carboxamide (i.e. supinoxin or RX-5902, intervenes in the phosphorylated p68-beta-catenin signaling pathway by interacting with Tyr593 in SK-MEL-28 (human melanoma), MDA-MB-231 (human metastatic breast cancer), and WI-38 (human normal fetal lung fibroblasts) cell lines); Homo sapiens [Hashemi 2019]
- 6-benzyl-3-[(2R)-2-(3-fluoropyridin-2-yl)-6-methyl-3,4-dihydro-2H-1-benzopyran-7-yl]-4,6-dihydropyrido[4,3-d]pyrimidine-2,7(1H,3H)-dione (binds to an unexpected allosteric site between the C-terminal and the N-terminal helicase cassettes, enzyme binding structure, overview); Homo sapiens [Iwatani-Yoshihara 2017]
- 6-benzyl-3-[3-(benzyloxy)phenyl]-4,6-dihydropyrido[4,3-d]pyrimidine-2,7(1H,3H)-dione (enzyme binding structure, overview); Homo sapiens [Iwatani-Yoshihara 2017]
- 6-methyl-thio-ITP; West Nile virus [Despins 2010]
- 6-thio-GTP; West Nile virus [Despins 2010]
- 7-methyl-GTP; West Nile virus [Despins 2010]
- 8-bromo-ATP; West Nile virus [Despins 2010]
- ADP (competitive); Saccharomyces cerevisiae [Cordin 2004]
- ADP (inhibition of NTPase activity of NS3 protein by NTP derivatives); Hepacivirus C [Mukovnya 2008]
- ADP (the affinity for RNA is over 90fold weaker in the absence of nucleotide and in the presence of ADP, the RNA affinity is too weak to determine. These results indicate that DHX8-mediated disruption of RNA interactions occurs through a series of alternating strong and weak RNA binding events controlled by ATP hydrolysis. Both full-length fl-DHX8 and truncated DHX8DELAT547 preferentially bind the purine nucleotides ADP and GDP, but are also able to bind CDP, TDP and UDP. RNA binding triggers DEAH and P-loop movement and stimulates ADP release); Homo sapiens [Felisberto-Rodrigues 2019]
- AMP (inhibition of NTPase activity of NS3 protein by NTP derivatives); Hepacivirus C [Mukovnya 2008]
- AMP-PNP (structure of Aquarius in complex with AMP-PNP, modelling, overview); Homo sapiens [De 2015]
- ara-ATP; West Nile virus [Despins 2010]
- ATP; West Nile virus [Despins 2010]
- ATP-gamma-S (5.4 mM, about 50% of the original helicase activity is inhibited, competitive inhibitor); Hepacivirus C [Tani 2010]
- benzoquinoquinoxaline (BQQ, inhibits ChlR1 triplex DNA unwinding activity); Homo sapiens [Guo 2015]
- benzoyl-Nle-Lys-Arg-Arg (competitive inhibition, structure-activity relationship); Dengue virus [Lescar 2008]
- beta,gamma-methylene-ATP (efficient inhibitor, like the N1-oxides N1-O-ATP and N1-OH-ITP); Hepacivirus C [Mukovnya 2008]
- CDP; Homo sapiens [Felisberto-Rodrigues 2019]
- Cu2+ (inhibits ATPase activity, IC50: 0.13 mM); Hepacivirus C [Kyono 2003]
- dATP (inhibits unwinding); Hepacivirus C [Frick 2007]
- EDTA; Homo sapiens, Staphylococcus aureus [Lee 1992, Kim 2016]
- EWS-FLI1 (the small molecule reduces RHA helicase activity in a dose-dependent and enantiomeric manner without affecting intrinsic ATPase activity, the RHA kinetics indicate a complex model. Only (S)-YK-4-279 reverses the EWS-FLI1 inhibition of RHA helicase activity. YK-4-279 inhibition of RHA binding to EWS-FLI1 alters the RNA binding profile of both proteins. EWS-FLI1 modulates RHA helicase activity causing changes in overall transcriptome processing); Homo sapiens [Erkizan 2015]
- Fe2+ (inhibits ATPase activity, IC50: 0.75 mM); Hepacivirus C [Kyono 2003]
- GDP; Homo sapiens [Felisberto-Rodrigues 2019]
- GTP; West Nile virus [Despins 2010]
- GTP (inhibition of NTPase activity of NS3 protein by NTP derivatives); Hepacivirus C [Mukovnya 2008]
- Hg2+ (inhibits ATPase activity, IC50: 49 nM, targets the cysteine residue in the DECH box, competitive, cysteine or DTT protect at large concentrations); Hepacivirus C [Kyono 2003]
- Imidodiphosphate (maximal inhibitory activity among diphosphate analogues, non-catalytic and catalytic conditions, inhibits the ATP-dependent helicase reaction but no effect on the ATP-independent duplex unwinding, structure of nucleic base and ribose fragment of NTP molecule have a slight effects on inhibitory properties); Hepacivirus C [Mukovnya 2008]
- ITP; West Nile virus [Despins 2010]
- KCl; Dengue virus [Wang 2009a]
- KCl (RNA-dependent ATPase activity is sensitive to high salt concentrations. Maximal activity is obtained in the absence of KCl, and it is inhibited 50% at 0.1 M KC1, completely inhibited at 0.3 M KCl); Homo sapiens [Flores-Rozas 1993]
- KCl (slight decrease of activity in presence of); Hepacivirus C [Mukovnya 2008]
- KCl (slight stimulation at 0.05-0.1 M, inhibition at 0.2 M); Homo sapiens [Lee 1992]
- N1-methyl-ATP; West Nile virus [Despins 2010]
- N1-methyl-GTP; West Nile virus [Despins 2010]
- N1-O-ATP (inhibition of NTPase activity of NS3 protein by NTP derivatives); Hepacivirus C [Mukovnya 2008]
- N1-OH-ITP (inhibition of NTPase activity of NS3 protein by NTP derivatives); Hepacivirus C [Mukovnya 2008]
- N6-methyl-ATP; West Nile virus [Despins 2010]
- NEM; Homo sapiens [Lee 1992]
- NEM (5 mM, ATPase activity is blocked); Homo sapiens [Flores-Rozas 1993]
- PCMB (inhibits ATPase activity, IC50: 88 nM); Hepacivirus C [Kyono 2003]
- poly(A)10; Homo sapiens [Felisberto-Rodrigues 2019]
- poly(A)4; Homo sapiens [Felisberto-Rodrigues 2019]
- poly(A)6; Homo sapiens [Felisberto-Rodrigues 2019]
- poly(A)8; Homo sapiens [Felisberto-Rodrigues 2019]
- poly(C)10; Homo sapiens [Felisberto-Rodrigues 2019]
- poly(G)10; Homo sapiens [Felisberto-Rodrigues 2019]
- poly(U)10; Homo sapiens [Felisberto-Rodrigues 2019]
- poly(X) RNA (DHX8 is an RNA-specific helicase by showing that a poly(dA)10 DNA strand cannot displace Cy5-poly(A)10 from DHX8 in the presence of ADP-AlFx. The displacement of the probe with poly(A)10, poly(C)10, poly(G)10 and poly(U)10 RNA indicates that DHX8 has a preference for binding adenine-rich sequences as the rank ascending order of IC50 values is poly (A)10, poly(U)10, poly(C)10, poly(G)10); Homo sapiens [Felisberto-Rodrigues 2019]
- Prp8 protein (the Jab1 domain of the Prp8 proten can inhibit Brr2 by intermittently inserting a C-terminal tail in the enzyme's RNA-binding tunnel or activate the helicase after removal of this tail. Binding of the Prp8 Jab1 C-terminal tail at the Brr2 RNA binding tunnel is evolutionarily conserved, Brr2-Jab1 binding structure and analysis, overview. Jab1-based inhibition of Brr2 presumably takes effect in all eukaryotes but is implemented via organism-specific molecular contacts. Brr2 autoinhibition can act in concert with Jab1-mediated inhibition. The NTR and the Jab1 tail cooperate in inhibiting RNA binding by Brr2; the Jab1 domain of the Prp8 proten can inhibit Brr2 by intermittently inserting a C-terminal tail in the enzyme's RNA-binding tunnel or activate the helicase after removal of this tail. Binding of the Prp8 Jab1 C-terminal tail at the Brr2 RNA binding tunnel is evolutionarily conserved, Brr2-Jab1 binding structure and analysis, overview. Jab1-based inhibition of Brr2 presumably takes effect in all eukaryotes but is implemented via organism-specific molecular contacts. Brr2 autoinhibition can act in concert with Jab1-mediated inhibition.The NTR and the Jab1 tail cooperate in inhibiting RNA binding by Brr2); Homo sapiens [Absmeier 2017]

References:
[Kyono 2003] Kyono, K.; Miyashiro, M.; Taguchi, I. Characterization of ATPase activity of a hepatitis C virus NS3 helicase domain, and analysis involving mercuric reagents (2003), J. Biochem., 134, 505-511.
[Yon 2005] Yon, C.; Teramoto, T.; Mueller, N.; Phelan, J.; Ganesh, V.K.; Murthy, K.H.; Padmanabhan, R. Modulation of the nucleoside triphosphatase/RNA helicase and 5'-RNA triphosphatase activities of Dengue virus type 2 nonstructural protein 3 (NS3) by interaction with NS5, the RNA-dependent RNA polymerase (2005), J. Biol. Chem., 280, 27412-27419.
[Ivanov 2004] Ivanov, K.A.; Ziebuhr, J. Human coronavirus 229E nonstructural protein 13: characterization of duplex-unwinding, nucleoside triphosphatase, and RNA 5-triphosphatase activities (2004), J. Virol., 78, 7833-7838.
[Xu 2005] Xu, T.; Sampath, A.; Chao, A.; Wen, D.; Nanao, M.; Chene, P.; Vasudevan Subhash, G.; Lescar, J. Structure of the Dengue virus helicase/nucleoside triphosphatase catalytic domain at a resolution of 2.4 A (2005), J. Virol., 79, 10278-10288.
[Wang 2005] Wang, X.; Lee, W.M.; Watanabe, T.; Schwartz, M.; Janda, M.; Ahlquist, P. Brome mosaic virus 1a nucleoside triphosphatase/helicase domain plays crucial roles in recruiting RNA replication templates (2005), J. Virol., 79, 13747-13758.
[Yamashita 2008] Yamashita, T.; Unno, H.; Mori, Y.; Tani, H.; Moriishi, K.; Takamizawa, A.; Agoh, M.; Tsukihara, T.; Matsuura, Y. Crystal structure of the catalytic domain of Japanese encephalitis virus NS3 helicase/nucleoside triphosphatase at a resolution of 1.8 A (2008), Virology, 373, 426-436.
[Frick 2007] Frick, D.N. The hepatitis C virus NS3 protein: a model RNA helicase and potential drug target (2007), Curr. Issues Mol. Biol., 9, 1-20.
[Cordin 2004] Cordin, O.; Tanner, N.K.; Doere, M.; Linder, P.; Banroques, J. The newly discovered Q motif of DEAD-box RNA helicases regulates RNA-binding and helicase activity (2004), EMBO J., 23, 2478-2487.
[Luo 2008] Luo, D.; Xu, T.; Watson, R.P.; Scherer-Becker, D.; Sampath, A.; Jahnke, W.; Yeong, S.S.; Wang, C.H.; Lim, S.P.; Strongin, A.; Vasudevan, S.G.; Lescar, J. Insights into RNA unwinding and ATP hydrolysis by the flavivirus NS3 protein (2008), EMBO J., 27, 3209-3219.
[Lee 1992] Lee, C.G.; Hurwitz, J. A new RNA helicase isolated from HeLa cells that catalytically translocates in the 3' to 5' direction. (1992), J. Biol. Chem., 267, 4398-4407.
[Shuman S. 1993] Shuman S. Vaccinia virus RNA helicase. Directionality and substrate specificity (1993), J. Biol. Chem., 268, 11798-11802.
[Flores-Rozas 1993] Flores-Rozas, H.; Hurwitz, J. Characterization of a new RNA helicase from nuclear extracts of HeLa cells which translocates in the 5' to 3' direction. (1993), J. Biol. Chem., 268, 21372-21383.
[Bernstein 2008] Bernstein, J.; Patterson, D.N.; Wilson, G.M.; Toth, E.A. Characterization of the essential activities of Saccharomyces cerevisiae Mtr4p, a 3'->5' helicase partner of the nuclear exosome (2008), J. Biol. Chem., 283, 4930-4942.
[Serebrov 2009] Serebrov, V.; Beran, R.K.; Pyle, A.M. Establishing a mechanistic basis for the large kinetic steps of the NS3 helicase. (2009), J. Biol. Chem., 284, 2512-2521.
[Henn 2008] Henn, A.; Cao, W.; Hackney, D.D.; De La Cruz, E.M. The ATPase cycle mechanism of the DEAD-box rRNA helicase, DbpA (2008), J. Mol. Biol., 377, 193-205.
[Singh 2009] Singh, M.; Srivastava, K.K.; Bhattacharya, S.M. Molecular cloning and characterization of a novel immunoreactive ATPase/RNA helicase in human filarial parasite Brugia malayi (2009), Parasitol. Res., 104, 753-761.
[Noble 2007] Noble, C.G.; Song, H. MLN51 stimulates the RNA-helicase activity of eIF4AIII (2007), PLoS One, 21, e303.
[Wen 2009] Wen, G.; Xue, J.; Shen, Y.; Zhang, C.; Pan, Z. Characterization of classical swine fever virus (CSFV) nonstructural protein 3 (NS3) helicase activity and its modulation by CSFV RNA-dependent RNA polymerase (2009), Virus Res., 141, 63-70.
[Lescar 2008] Lescar, J.; Luo, D.; Xu, T.; Sampath, A.; Lim, S.P.; Canard, B.; Vasudevan, S.G. Towards the design of antiviral inhibitors against flaviviruses: the case for the multifunctional NS3 protein from Dengue virus as a target (2008), Antiviral Res., 80, 94-101.
[Borowski 2008] Borowski, P.; Heising, M.V.; Miranda, I.B.; Liao, C.L.; Choe, J.; Baier, A. Viral NS3 helicase activity is inhibited by peptides reproducing the Arg-rich conserved motif of the enzyme (motif VI) (2008), Biochem. Pharmacol., 76, 28-38.
[Mukovnya 2008] Mukovnya, A.V.; Tunitskaya, V.L.; Khandazhinskaya, A.L.; Golubeva, N.A.; Zakirova, N.F.; Ivanov, A.V.; Kukhanova, M.K.; Kochetkov, S.N. Hepatitis C virus helicase/NTPase: an efficient expression system and new inhibitors (2008), Biochemistry (Moscow), 73, 660-668.
[Hartjen 2009] Hartjen, P.; Medom, B.K.; Reinholz, M.; Borowski, P.; Baier, A. Regulation of the biochemical function of motif VI of HCV NTPase/helicase by the conserved Phe-loop (2009), Biochimie, 91, 252-260.
[Wang 2009a] Wang, C.C.; Huang, Z.S.; Chiang, P.L.; Chen, C.T.; Wu, H.N. Analysis of the nucleoside triphosphatase, RNA triphosphatase, and unwinding activities of the helicase domain of dengue virus NS3 protein (2009), FEBS Lett., 583, 691-696.
[Beran 2008] Beran, R.K.; Pyle, A.M. Hepatitis C viral NS3-4A protease activity is enhanced by the NS3 helicase (2008), J. Biol. Chem., 283, 29929-29937.
[Worrall 2008] Worrall, J.A.; Howe, F.S.; McKay, A.R.; Robinson, C.V.; Luisi, B.F. Allosteric activation of the ATPase activity of the Escherichia coli RhlB RNA helicase (2008), J. Biol. Chem., 283, 5567-5576.
[Beran 2009] Beran, R.K.; Lindenbach, B.D.; Pyle, A.M. The NS4A protein of hepatitis C virus promotes RNA-coupled ATP hydrolysis by the NS3 helicase (2009), J. Virol., 83, 3268-3275.
[Theissen 2008] Theissen, B.; Karow, A.R.; Koehler, J.; Gubaev, A.; Klostermeier, D. Cooperative binding of ATP and RNA induces a closed conformation in a DEAD box RNA helicase (2008), Proc. Natl. Acad. Sci. USA, 105, 548-553.
[Feito 2008] Feito, M.J.; Gomez-Gutierrez, J.; Ayora, S.; Alonso, J.C.; Peterson, D.; Gavilanes, F. Insights into the oligomerization state-helicase activity relationship of West Nile virus NS3 NTPase/helicase (2008), Virus Res., 135, 166-174.
[Tani 2010] Tani, H.; Fujita, O.; Furuta, A.; Matsuda, Y.; Miyata, R.; Akimitsu, N.; Tanaka, J.; Tsuneda, S.; Sekiguchi, Y.; Noda, N. Real-time monitoring of RNA helicase activity using fluorescence resonance energy transfer in vitro (2010), Biochem. Biophys. Res. Commun., 393, 131-136.
[Despins 2010] Despins, S.; Issur, M.; Bougie, I.; Bisaillon, M. Deciphering the molecular basis for nucleotide selection by the West Nile virus RNA helicase (2010), Nucleic Acids Res., 38, 5493-5506.
[Xing 2014] Xing, L.; Niu, M.; Zhao, X.; Kleiman, L. Different activities of the conserved lysine residues in the double-stranded RNA binding domains of RNA helicase A in vitro and in the cell (2014), Biochim. Biophys. Acta, 1840, 2234-2243.
[Hug 2014] Hug, N.; Caceres, J.F. The RNA helicase DHX34 activates NMD by promoting a transition from the surveillance to the decay-inducing complex (2014), Cell Rep., 8, 1845-1856.
[Leitao 2015] Leitao, A.L.; Costa, M.C.; Enguita, F.J. Unzippers, resolvers and sensors: a structural and functional biochemistry tale of RNA helicases (2015), Int. J. Mol. Sci., 16, 2269-2293.
[Guo 2015] Guo, M.; Hundseth, K.; Ding, H.; Vidhyasagar, V.; Inoue, A.; Nguyen, C.H.; Zain, R.; Lee, J.S.; Wu, Y. A distinct triplex DNA unwinding activity of ChlR1 helicase (2015), J. Biol. Chem., 290, 5174-5189.
[Fiorini 2015] Fiorini, F.; Bagchi, D.; Le Hir, H.; Croquette, V. Human Upf1 is a highly processive RNA helicase and translocase with RNP remodelling activities (2015), Nat. Commun., 6, 7581.
[Erkizan 2015] Erkizan, H.V.; Schneider, J.A.; Sajwan, K.; Graham, G.T.; Griffin, B.; Chasovskikh, S.; Youbi, S.E.; Kallarakal, A.; Chruszcz, M.; Padmanabhan, R.; Casey, J.L.; Ueren, A.; Toretsky, J.A. RNA helicase A activity is inhibited by oncogenic transcription factor EWS-FLI1 (2015), Nucleic Acids Res., 43, 1069-1080.
[Zhang 2014] Zhang, X.; Zhao, X.; Feng, C.; Liu, N.; Feng, H.; Wang, X.; Mu, X.; Huang, L.; Kang, Z. The cloning and characterization of a DEAD-Box RNA helicase from stress-responsive wheat (2014), Physiol. Mol. Plant Pathol., 88, 36-42.
[Tauchert 2016] Tauchert, M.J.; Ficner, R. Structural analysis of the spliceosomal RNA helicase Prp28 from the thermophilic eukaryote Chaetomium thermophilum (2016), Acta crystallogr. Sect. F, 72, 409-416 .
[Chen 2018] Chen, X.; Wang, C.; Zhang, X.; Tian, T.; Zang, J. Crystal structures of the N-terminal domain of the Staphylococcus aureus DEAD-box RNA helicase CshA and its complex with AMP (2018), Acta Crystallogr. Sect. F, 74, 704-709 .
[Felisberto-Rodrigues 2019] Felisberto-Rodrigues, C.; Thomas, J.C.; McAndrew, C.; Le Bihan, Y.V.; Burke, R.; Workman, P.; van Montfort, R.L.M. Structural and functional characterisation of human RNA helicase DHX8 provides insights into the mechanism of RNA-stimulated ADP release (2019), Biochem. J., 476, 2521-2543 .
[Xie 2018] Xie, Q.; Liu, J.; Shan, Y.; Wang, S.; Liu, F. Substrate determinants for unwinding activity of the DExH/D-Box protein RNA helicase A (2018), Biochemistry, 57, 6662-6668 .
[Moore 2017] Moore, A.F.; Gentry, R.C.; Koculi, E. DbpA is a region-specific RNA helicase (2017), Biopolymers, 107, e23001 .
[Giraud 2018] Giraud, G.; Terrone, S.; Bourgeois, C.F. Functions of DEAD box RNA helicases DDX5 and DDX17 in chromatin organization and transcriptional regulation (2018), BMB Rep., 51, 613-622 .
[Absmeier 2016] Absmeier, E.; Santos, K.F.; Wahl, M.C. Functions and regulation of the Brr2 RNA helicase during splicing (2016), Cell Cycle, 15, 3362-3377 .
[Absmeier 2017] Absmeier, E.; Becke, C.; Wollenhaupt, J.; Santos, K.F.; Wahl, M.C. Interplay of cis- and trans-regulatory mechanisms in the spliceosomal RNA helicase Brr2 (2017), Cell Cycle, 16, 100-112 .
[Tauchert 2017] Tauchert, M.J.; Fourmann, J.B.; Luehrmann, R.; Ficner, R. Structural insights into the mechanism of the DEAH-box RNA helicase Prp43 (2017), eLife, 6, e21510 .
[Conrad 2016] Conrad, K.S.; Hurley, J.M.; Widom, J.; Ringelberg, C.S.; Loros, J.J.; Dunlap, J.C.; Crane, B.R. Structure of the frequency-interacting RNA helicase a protein interaction hub for the circadian clock (2016), EMBO J., 35, 1707-1719 .
[Leone 2017] Leone, S.; Baer, D.; Slabber, C.F.; Dalcher, D.; Santoro, R. The RNA helicase DHX9 establishes nucleolar heterochromatin, and this activity is required for embryonic stem cell differentiation (2017), EMBO Rep., 18, 1248-1262 .
[Cusumano 2019] Cusumano, P.; Damulewicz, M.; Carbognin, E.; Caccin, L.; Puricella, A.; Specchia, V.; Bozzetti, M.P.; Costa, R.; Mazzotta, G.M. The RNA helicase BELLE is involved in circadian rhythmicity and in transposons regulation in Drosophila melanogaster (2019), Front. Physiol., 10, 133 .
[Kim 2016] Kim, S.; Corvaglia, A.R.; Leo, S.; Cheung, A.; Francois, P. Characterization of RNA helicase CshA and its role in protecting mRNAs and small RNAs of Staphylococcus aureus strain Newman (2016), Infect. Immun., 84, 833-844 .
[Intile 2015] Intile, P.J.; Balzer, G.J.; Wolfgang, M.C.; Yahr, T.L. The RNA helicase DeaD stimulates ExsA translation to promote expression of the Pseudomonas aeruginosa type III secretion system (2015), J. Bacteriol., 197, 2664-2674 .
[Hashemi 2019] Hashemi, V.; Masjedi, A.; Hazhir-Karzar, B.; Tanomand, A.; Shotorbani, S.S.; Hojjat-Farsangi, M.; Ghalamfarsa, G.; Azizi, G.; Anvari, E.; Baradaran, B.; Jadidi-Niaragh, F. The role of DEAD-box RNA helicase p68 (DDX5) in the development and treatment of breast cancer (2019), J. Cell. Physiol., 234, 5478-5487 .
[Iwatani-Yoshihara 2017] Iwatani-Yoshihara, M.; Ito, M.; Klein, M.G.; Yamamoto, T.; Yonemori, K.; Tanaka, T.; Miwa, M.; Morishita, D.; Endo, S.; Tjhen, R.; Qin, L.; Nakanishi, A.; Maezaki, H.; Kawamoto, T. Discovery of allosteric inhibitors targeting the spliceosomal RNA helicase Brr2 (2017), J. Med. Chem., 60, 5759-5771 .
[Aryanpur 2019] Aryanpur, P.P.; Renner, D.M.; Rodela, E.; Mittelmeier, T.M.; Byrd, A.; Bolger, T.A. The DEAD-box RNA helicase Ded1 has a role in the translational response to TORC1 inhibition (2019), Mol. Biol. Cell, 30, 2171-2184 .
[De 2015] De, I.; Bessonov, S.; Hofele, R.; dos Santos, K.; Will, C.L.; Urlaub, H.; Luehrmann, R.; Pena, V. The RNA helicase Aquarius exhibits structural adaptations mediating its recruitment to spliceosomes (2015), Nat. Struct. Mol. Biol., 22, 138-144 .
[Gowravaram 2018] Gowravaram, M.; Bonneau, F.; Kanaan, J.; Maciej, V.D.; Fiorini, F.; Raj, S.; Croquette, V.; Le Hir, H.; Chakrabarti, S. A conserved structural element in the RNA helicase UPF1 regulates its catalytic activity in an isoform-specific manner (2018), Nucleic Acids Res., 46, 2648-2659 .
[Bobik 2017] Bobik, K.; McCray, T.N.; Ernest, B.; Fernandez, J.C.; Howell, K.A.; Lane, T.; Staton, M.; Burch-Smith, T.M. The chloroplast RNA helicase ISE2 is required for multiple chloroplast RNA processing steps in Arabidopsis thaliana (2017), Plant J., 91, 114-131 .
[Bennett 2018] Bennett, A.H.; ODonohue, M.F.; Gundry, S.R.; Chan, A.T.; Widrick, J.; Draper, I.; Chakraborty, A.; Zhou, Y.; Zon, L.I.; Gleizes, P.E.; Beggs, A.H.; Gupta, V.A. RNA helicase, DDX27 regulates skeletal muscle growth and regeneration by modulation of translational processes (2018), PLoS Genet., 14, e1007226 .
[Liu 2016] Liu, Y.; Tabata, D.; Imai, R. A cold-inducible DEAD-Box RNA helicase from Arabidopsis thaliana regulates plant growth and development under low temperature (2016), PLoS ONE, 11, e0154040 .
[Szappanos 2018] Szappanos, D.; Tschismarov, R.; Perlot, T.; Westermayer, S.; Fischer, K.; Platanitis, E.; Kallinger, F.; Novatchkova, M.; Lassnig, C.; Mueller, M.; Sexl, V.; Bennett, K.L.; Foong-Sobis, M.; Penninger, J.M.; Decker, T. The RNA helicase DDX3X is an essential mediator of innate antimicrobial immunity (2018), PLoS Pathog., 14, e1007397 .
[Giraud 2015] Giraud, C.; Hausmann, S.; Lemeille, S.; Prados, J.; Redder, P.; Linder, P. The C-terminal region of the RNA helicase CshA is required for the interaction with the degradosome and turnover of bulk RNA in the opportunistic pathogen Staphylococcus aureus (2015), RNA Biol., 12, 658-674 .
[Xu 2017] Xu, L.; Wang, L.; Peng, J.; Li, F.; Wu, L.; Zhang, B.; Lv, M.; Zhang, J.; Gong, Q.; Zhang, R.; Zuo, X.; Zhang, Z.; Wu, J.; Tang, Y.; Shi, Y. Insights into the structure of dimeric RNA helicase CsdA and indispensable role of its C-terminal regions (2017), Structure, 25, 1795-1808.e5 .